Decreased Cholesterol, Decreased Transport of Cholesterol to the Inner Mitochondrial Membrane
Key event 644, AOP-Wiki

Level of organisation: Molecular
Component: process intracellular cholesterol transport (GO:0032367), object cholesterol (CHEBI:16113), action decreased

Part of:
- Modulation of Adult Leydig Cell Function Subsequent to Decreased Cholesterol Synthesis or Transport in the Adult Leydig Cell (AOP 69, as molecular initiating event)